# Spermatogenic failure
KEGG disease H01282
Category: Reproductive system disease

Spermatogenic failure is reflected in a lower or absent production of spermatozoa and is described by routine semen analysis using terms such as azoospermia, oligozoospermia, teratozoospermia or asthenozoospermia. The genetic causes of spermatogenetic failure still remain largely unknown. It has been estimated that more than 2300 genes play a role in spermatogenesis.

[Genes]
- (SPGF1) SYCP2 (synaptonemal complex protein 2)
- (SPGF2) MSH4 (mutS homolog 4)
- (SPGF3) SLC26A8 (solute carrier family 26 member 8)
- (SPGF4) SYCP3 (synaptonemal complex protein 3)
- (SPGF5) AURKC (aurora kinase C)
- (SPGF6) SPATA16 (spermatogenesis associated 16)
- (SPGF7) CATSPER1 (cation channel sperm associated 1)
- (SPGF8) NR5A1 (nuclear receptor subfamily 5 group A member 1)
- (SPGF9) DPY19L2 (dpy-19 like 2)
- (SPGF10) SEPTIN12 (septin 12)
- (SPGF11) KLHL10 (kelch like family member 10)
- (SPGF12) NANOS1 (nanos C2HC-type zinc finger 1)
- (SPGF13) TAF4B (TATA-box binding protein associated factor 4b)
- (SPGF14) ZMYND15 (zinc finger MYND-type containing 15)
- (SPGF15) SYCE1 (synaptonemal complex central element protein 1)
- (SPGF16) SUN5 (Sad1 and UNC84 domain containing 5)
- (SPGF17) PLCZ1 (phospholipase C zeta 1)
- (SPGF18) DNAH1 (dynein axonemal heavy chain 1)
- (SPGF19) CFAP43 (cilia and flagella associated protein 43)
- (SPGF20) CFAP44 (cilia and flagella associated protein 44)
- (SPGF21) BRDT (bromodomain testis associated)
- (SPGF22) MEIOB (meiosis specific with OB-fold)
- (SPGF23) TEX14 (testis expressed 14, intercellular bridge forming factor)
- (SPGF24) CFAP69 (cilia and flagella associated protein 69)
- (SPGF25) TEX15 (testis expressed 15, meiosis and synapsis associated)
- (SPGF26) TSGA10 (testis specific 10)
- (SPGF27) AK7 (adenylate kinase 7)
- (SPGF28) FANCM (FA complementation group M)
- (SPGF29) SPINK2 (serine peptidase inhibitor Kazal type 2)
- (SPGF30) TDRD9 (tudor domain containing 9)
- (SPGF31) PMFBP1 (polyamine modulated factor 1 binding protein 1)
- (SPGF32) SOHLH1 (spermatogenesis and oogenesis specific basic helix-loop-helix 1)
- (SPGF33) CFAP251 (cilia and flagella associated protein 251)
- (SPGF34) FSIP2 (fibrous sheath interacting protein 2)
- (SPGF35) QRICH2 (glutamine rich 2)
- (SPGF36) PPP2R3C (protein phosphatase 2 regulatory subunit B''gamma)
- (SPGF37) TTC21A (tetratricopeptide repeat domain 21A)
- (SPGF38) ARMC2 (armadillo repeat containing 2)
- (SPGF39) DNAH17 (dynein axonemal heavy chain 17)
- (SPGF40) CFAP65 (cilia and flagella associated protein 65)
- (SPGF41) CFAP70 (cilia and flagella associated protein 70)
- (SPGF42) TTC29 (tetratricopeptide repeat domain 29)
- (SPGF43) SPEF2 (sperm flagellar 2)
- (SPGF44) CEP112 (centrosomal protein 112)
- (SPGF45) DNAH2 (dynein axonemal heavy chain 2)
- (SPGF46) DNAH8 (dynein axonemal heavy chain 8)
- (SPGF47) DZIP1 (DAZ interacting zinc finger protein 1)
- (SPGF48) M1AP (meiosis 1 associated protein)
- (SPGF49) CFAP58 (cilia and flagella associated protein 58)
- (SPGF50) XRCC2 (X-ray repair cross complementing 2)
- (SPGF51) CFAP91 (cilia and flagella associated protein 91)
- (SPGF52) C14orf39 (chromosome 14 open reading frame 39)
- (SPGF53) ACTL9 (actin like 9)
- (SPGF54) CATIP (ciliogenesis associated TTC17 interacting protein)
- (SPGF55) SPAG17 (sperm associated antigen 17)
- (SPGF56) DNAH10 (dynein axonemal heavy chain 10)
- (SPGF57) PNLDC1 (PARN like ribonuclease domain containing exonuclease 1)
- (SPGF58) IFT74 (intraflagellar transport 74)
- (SPGF59) TERB2 (telomere repeat binding bouquet formation protein 2)
- (SPGF60) TERB1 (telomere repeat binding bouquet formation protein 1)
- (SPGF61) STAG3 (STAG3 cohesin complex component)
- (SPGF62) RNF212 (ring finger protein 212)
- (SPGF63) RPL10L (ribosomal protein L10 like)
- (SPGF64) FBXO43 (F-box protein 43)
- (SPGF65) DNHD1 (dynein heavy chain domain 1)
- (SPGF66) ZPBP (zona pellucida binding protein)
- (SPGF67) CCDC62 (coiled-coil domain containing 62)
- (SPGF68) C2CD6 (catsper channel auxiliary subunit tau)
- (SPGF69) GGN (gametogenetin)
- (SPGF70) PDHA2 (pyruvate dehydrogenase E1 subunit alpha 2)
- (SPGF71) ZSWIM7 (zinc finger SWIM-type containing 7)
- (SPGF72) WDR19 (WD repeat domain 19)
- (SPGF73) MOV10L1 (Mov10 like RNA helicase 1)
- (SPGF74) MSH5 (mutS homolog 5)
- (SPGF75) SHOC1 (shortage in chiasmata 1)
- (SPGF76) CCDC34 (coiled-coil domain containing 34)
- (SPGF77) FKBP6 (FKBP prolyl isomerase family member 6 (inactive))
- (SPGF78) IQCN (IQ motif containing N)
- (SPGF79) KCNU1 (potassium calcium-activated channel subfamily U member 1)
- (SPGF80) DRC1 (dynein regulatory complex subunit 1)
- (SPGF81) TEKT3 (tektin 3)
- (SPGF82) AKAP3 (A-kinase anchoring protein 3)
- (SPGF83) DNALI1 (dynein axonemal light intermediate chain 1)
- (SPGF84) CFAP61 (cilia and flagella associated protein 61)
- (SPGF85) SPACA1 (sperm acrosome associated 1)
- (SPGF86) ACTL7A (actin like 7A)
- (SPGF87) ACR (acrosin)
- (SPGF88) KASH5 (KASH domain containing 5)
- (SPGF89) AK9 (adenylate kinase 9)
- (SPGF90) ARMC12 (armadillo repeat containing 12)
- (SPGF91) CCIN (calicin)
- (SPGF92) LRRC23 (leucine rich repeat containing 23)
- (SPGF93) STK33 (serine/threonine kinase 33)
- (SPGF94) CCDC146 (coiled-coil domain containing 146)
- (SPGF95) CFAP57 (cilia and flagella associated protein 57)
- (SPGF96) SPATA22 (spermatogenesis associated 22)
- (SPGF97) NUP210L (nucleoporin 210 like)
- (SPGF98) CFAP54 (cilia and flagella associated protein 54)
- (SPGF99) SEPT4 (septin 4)
- (SPGF100) DNAH12 (dynein axonemal heavy chain 12)
- (SPGF101) ATG4D (autophagy related 4D cysteine peptidase)
- (SPGF102) CFAP206 (cilia and flagella associated protein 206)
- (SPGF103) MEI1 (meiotic double-stranded break formation protein 1)
- (SPGFX2) TEX11 (testis expressed 11)
- (SPGFX3) CFAP47 (cilia and flagella associated protein 47)
- (SPGFX4) GCNA (germ cell nuclear acidic peptidase)
- (SPGFX5) SSX1 (SSX family member 1)
- (SPGFX6) USP26 (ubiquitin specific peptidase 26)
- (SPGFX7) CT55 (cancer/testis antigen 55)
- (SPGFX8) CYLC1 (cylicin 1)
- (SPGFX9) RBBP7 (RB binding protein 7, chromatin remodeling factor)

[Pathways]
- PI3K-Akt signaling pathway (hsa04151)
- Autophagy (hsa04140)

[Networks]
- Double-strand break repair (nt06506)
- PI3K signaling (nt06530)
- Autophagy (nt06532)

[Subgroups]
- Globozoospermia
- Azoospermia
- Y-linked spermatogenic failure

[Classification]
- Human diseases in ICD-11 classification > 16 Diseases of the genitourinary system > Diseases of the male genital system > GB04  Male infertility
- Pathway-based classification of diseases > Replication, repair and transcription > nt06506  Double-strand break repair
- Pathway-based classification of diseases > Signal transduction > nt06530  PI3K signaling
- Pathway-based classification of diseases > Cellular processes > nt06532  Autophagy

[Cross-references]
- ICD-11: GB04.Y
- MeSH: C567832 C564030
- OMIM: 258150 108420 606766 243060 612997 613957 614822 615081 615413 615841 615842 616950 617187 617214 617576 617592 617593 617644 617706 617707 617959 617960 617961 617965 618086 618091 618110 618112 618115 618152 618153 618341 618420 618429 618433 618643 618664 618670 618745 618751 619044 619094 619095 619102 619108 619144 619145 619177 619202 619258 619379 619380 619515 619528 619585 619645 619646 619672 619673 619689 619696 619712 619828 619831 619867 619878 619937 619949 620084 620103 620170 620196 620222 620277 620353 620354 620409 620490 620499 620500 620547 620705 620744 620838 620848 620849 620850 620917 621001 621057 621124 621194 621209 621269 621387 621619 309120 301059 301077 301099 301101 301106 301119 301137

[References]
- Massart A et al. Genetic causes of spermatogenic failure. Asian J Androl 14:40-8 (2012) doi:10.1038/aja.2011.67
- Schilit SLP et al. SYCP2 Translocation-Mediated Dysregulation and Frameshift Variants Cause Human Male Infertility. Am J Hum Genet 106:41-57 (2020) PMID:31866047 [SPGF1]
- Wyrwoll MJ et al. Bi-allelic variants in DNA mismatch repair proteins MutS Homolog MSH4 and MSH5 cause infertility in both sexes. Hum Reprod 37:178-189 (2021) PMID:34755185 [SPGF2_74]
- Dirami T et al. Missense mutations in SLC26A8, encoding a sperm-specific activator of CFTR, are associated with human asthenozoospermia. Am J Hum Genet 92:760-6 (2013) PMID:23582645 [SPGF3]
- Miyamoto T et al. Azoospermia in patients heterozygous for a mutation in SYCP3. Lancet 362:1714-9 (2003) PMID:14643120 [SPGF4]
- Ben Khelifa M et al. A new AURKC mutation causing macrozoospermia: implications for human spermatogenesis and clinical diagnosis. Mol Hum Reprod 17:762-8 (2011) PMID:21733974 [SPGF5]
- Dam AH et al. Homozygous mutation in SPATA16 is associated with male infertility in human globozoospermia. Am J Hum Genet 81:813-20 (2007) PMID:17847006 [SPGF6]
- Avenarius MR et al. Human male infertility caused by mutations in the CATSPER1 channel protein. Am J Hum Genet 84:505-10 (2009) PMID:19344877 [SPGF7]
- Bashamboo A et al. Human male infertility associated with mutations in NR5A1 encoding steroidogenic factor 1. Am J Hum Genet 87:505-12 (2010) PMID:20887963 [SPGF8]
- Koscinski I et al. DPY19L2 deletion as a major cause of globozoospermia. Am J Hum Genet 88:344-50 (2011) PMID:21397063 [SPGF9]
- Kuo YC et al. SEPT12 mutations cause male infertility with defective sperm annulus. Hum Mutat 33:710-9 (2012) PMID:22275165 [SPGF10]
- Yatsenko AN et al. Non-invasive genetic diagnosis of male infertility using spermatozoal RNA: KLHL10 mutations in oligozoospermic patients impair homodimerization. Hum Mol Genet 15:3411-9 (2006) PMID:17047026 [SPGF11]
- Kusz-Zamelczyk K et al. Mutations of NANOS1, a human homologue of the Drosophila morphogen, are associated with a lack of germ cells in testes or severe oligo-astheno-teratozoospermia. J Med Genet 50:187-93 (2013) PMID:23315541 [SPGF12]
- Ayhan O et al. Truncating mutations in TAF4B and ZMYND15 causing recessive azoospermia. J Med Genet 51:239-44 (2014) PMID:24431330 [SPGF13_14]
- Maor-Sagie E et al. Deleterious mutation in SYCE1 is associated with non-obstructive azoospermia. J Assist Reprod Genet 32:887-91 (2015) PMID:25899990 [SPGF15]
- Zhu F et al. Biallelic SUN5 Mutations Cause Autosomal-Recessive Acephalic Spermatozoa Syndrome. Am J Hum Genet 99:942-949 (2016) PMID:27640305 [SPGF16]
- Escoffier J et al. Homozygous mutation of PLCZ1 leads to defective human oocyte activation and infertility that is not rescued by the WW-binding protein PAWP. Hum Mol Genet 25:878-91 (2016) PMID:26721930 [SPGF17]
- Amiri-Yekta A et al. Whole-exome sequencing of familial cases of multiple morphological abnormalities of the sperm flagella (MMAF) reveals new DNAH1 mutations. Hum Reprod 31:2872-2880 (2016) PMID:27798045 [SPGF18]
- Tang S et al. Biallelic Mutations in CFAP43 and CFAP44 Cause Male Infertility with Multiple Morphological Abnormalities of the Sperm Flagella. Am J Hum Genet 100:854-864 (2017) PMID:28552195 [SPGF19_20_40]
- Li L et al. Whole-exome sequencing identified a homozygous BRDT mutation in a patient with acephalic spermatozoa. Oncotarget 8:19914-19922 (2017) PMID:28199965 [SPGF21]
- Gershoni M et al. A familial study of azoospermic men identifies three novel causative mutations in three new human azoospermia genes. Genet Med 19:998-1006 (2017) PMID:28206990 [SPGF22_23]
- Dong FN et al. Absence of CFAP69 Causes Male Infertility due to Multiple Morphological Abnormalities of the Flagella in Human and Mouse. Am J Hum Genet 102:636-648 (2018) PMID:29606301 [SPGF24]
- Okutman O et al. Exome sequencing reveals a nonsense mutation in TEX15 causing spermatogenic failure in a Turkish family. Hum Mol Genet 24:5581-8 (2015) PMID:26199321 [SPGF25]
- Sha YW et al. TSGA10 is a novel candidate gene associated with acephalic spermatozoa. Clin Genet 93:776-783 (2018) PMID:28905369 [SPGF26]
- Lores P et al. Homozygous missense mutation L673P in adenylate kinase 7 (AK7) leads to primary male infertility and multiple morphological anomalies of the flagella but not to  primary ciliary dyskinesia. Hum Mol Genet 27:1196-1211 (2018) PMID:29365104 [SPGF27]
- Kasak L et al. Bi-allelic Recessive Loss-of-Function Variants in FANCM Cause Non-obstructive Azoospermia. Am J Hum Genet 103:200-212 (2018) PMID:30075111 [SPGF28]
- Kherraf ZE et al. SPINK2 deficiency causes infertility by inducing sperm defects in heterozygotes and azoospermia in homozygotes. EMBO Mol Med 9:1132-1149 (2017) PMID:28554943 [SPGF29]
- Arafat M et al. Mutation in TDRD9 causes non-obstructive azoospermia in infertile men. J Med Genet 54:633-639 (2017) PMID:28536242 [SPGF30]
- Zhu F et al. Mutations in PMFBP1 Cause Acephalic Spermatozoa Syndrome. Am J Hum Genet 103:188-199 (2018) PMID:30032984 [SPGF31]
- Choi Y et al. Mutations in SOHLH1 gene associate with nonobstructive azoospermia. Hum Mutat 31:788-93 (2010) PMID:20506135 [SPGF32]
- Kherraf ZE et al. A Homozygous Ancestral SVA-Insertion-Mediated Deletion in WDR66 Induces Multiple Morphological Abnormalities of the Sperm Flagellum and Male Infertility. Am J Hum Genet 103:400-412 (2018) PMID:30122540 [SPGF33]
- Martinez G et al. Whole-exome sequencing identifies mutations in FSIP2 as a recurrent cause of multiple morphological abnormalities of the sperm flagella. Hum Reprod 33:1973-1984 (2018) PMID:30137358 [SPGF34]
- Shen Y et al. Loss-of-function mutations in QRICH2 cause male infertility with multiple morphological abnormalities of the sperm flagella. Nat Commun 10:433 (2019) PMID:30683861 [SPGF35]
- Guran T et al. PPP2R3C gene variants cause syndromic 46,XY gonadal dysgenesis and impaired spermatogenesis in humans. Eur J Endocrinol 180:291-309 (2019) PMID:30893644 [SPGF36]
- Liu W et al. Bi-allelic Mutations in TTC21A Induce Asthenoteratospermia in Humans and Mice. Am J Hum Genet 104:738-748 (2019) PMID:30929735 [SPGF37]
- Coutton C et al. Bi-allelic Mutations in ARMC2 Lead to Severe Astheno-Teratozoospermia Due to Sperm Flagellum Malformations in Humans and Mice. Am J Hum Genet 104:331-340 (2019) PMID:30686508 [SPGF38]
- Whitfield M et al. Mutations in DNAH17, Encoding a Sperm-Specific Axonemal Outer Dynein Arm Heavy Chain, Cause Isolated Male Infertility Due to Asthenozoospermia. Am J Hum Genet 105:198-212 (2019) PMID:31178125 [SPGF39]
- Beurois J et al. CFAP70 mutations lead to male infertility due to severe astheno-teratozoospermia. A case report. Hum Reprod 34:2071-2079 (2019) PMID:31621862 [SPGF41]
- Lores P et al. Mutations in TTC29, Encoding an Evolutionarily Conserved Axonemal Protein, Result in Asthenozoospermia and Male Infertility. Am J Hum Genet 105:1148-1167 (2019) PMID:31735292 [SPGF42]
- Liu C et al. Homozygous mutations in SPEF2 induce multiple morphological abnormalities of the sperm flagella and male infertility. J Med Genet 57:31-37 (2020) PMID:31048344 [SPGF43]
- Sha Y et al. Loss-of-function mutations in centrosomal protein 112 is associated with human acephalic spermatozoa phenotype. Clin Genet 97:321-328 (2020) PMID:31654588 [SPGF44]
- Li Y et al. DNAH2 is a novel candidate gene associated with multiple morphological abnormalities of the sperm flagella. Clin Genet 95:590-600 (2019) PMID:30811583 [SPGF45]
- Liu C et al. Bi-allelic DNAH8 Variants Lead to Multiple Morphological Abnormalities of the Sperm Flagella and Primary Male Infertility. Am J Hum Genet 107:330-341 (2020) PMID:32619401 [SPGF46]
- Lv M et al. Homozygous mutations in DZIP1 can induce asthenoteratospermia with severe MMAF. J Med Genet 57:445-453 (2020) PMID:32051257 [SPGF47]
- Wyrwoll MJ et al. Bi-allelic Mutations in M1AP Are a Frequent Cause of Meiotic Arrest and Severely Impaired Spermatogenesis Leading to Male Infertility. Am J Hum Genet 107:342-351 (2020) PMID:32673564 [SPGF48]
- He X et al. Bi-allelic Loss-of-function Variants in CFAP58 Cause Flagellar Axoneme and Mitochondrial Sheath Defects and Asthenoteratozoospermia in Humans and Mice. Am J Hum Genet 107:514-526 (2020) PMID:32791035 [SPGF49]
- Yang Y et al. XRCC2 mutation causes meiotic arrest, azoospermia and infertility. J Med Genet 55:628-636 (2018) PMID:30042186 [SPGF50]
- Martinez G et al. Biallelic variants in MAATS1 encoding CFAP91, a calmodulin-associated and spoke-associated complex protein, cause severe astheno-teratozoospermia and male  infertility. J Med Genet 57:708-716 (2020) PMID:32161152 [SPGF51]
- Fan S et al. Homozygous mutations in C14orf39/SIX6OS1 cause non-obstructive azoospermia and premature ovarian insufficiency in humans. Am J Hum Genet 108:324-336 (2021) PMID:33508233 [SPGF52]
- Dai J et al. Homozygous pathogenic variants in ACTL9 cause fertilization failure and male infertility in humans and mice. Am J Hum Genet 108:469-481 (2021) PMID:33626338 [SPGF53]
- Arafat M et al. Mutation in CATIP (C2orf62) causes oligoteratoasthenozoospermia by affecting actin dynamics. J Med Genet jmedgenet-2019-106825 (2020) PMID:32503832 [SPGF54]
- Kazarian E et al. SPAG17 Is Required for Male Germ Cell Differentiation and Fertility. Int J Mol Sci 19:E1252 (2018) PMID:29690537 [SPGF55]
- Tu C et al. Bi-allelic mutations of DNAH10 cause primary male infertility with asthenoteratozoospermia in humans and mice. Am J Hum Genet 108:1466-1477 (2021) PMID:34237282 [SPGF56]
- Nagirnaja L et al. Variant PNLDC1, Defective piRNA Processing, and Azoospermia. N Engl J Med 385:707-719 (2021) PMID:34347949 [SPGF57]
- Lores P et al. A missense mutation in IFT74, encoding for an essential component for intraflagellar transport of Tubulin, causes asthenozoospermia and male infertility without clinical signs of Bardet-Biedl syndrome. Hum Genet 140:1031-1043 (2021) PMID:33689014 [SPGF58]
- Salas-Huetos A et al. Disruption of human meiotic telomere complex genes TERB1, TERB2 and MAJIN in men with non-obstructive azoospermia. Hum Genet 140:217-227 (2021) PMID:33211200 [SPGF59]
- Krausz C et al. Genetic dissection of spermatogenic arrest through exome analysis: clinical implications for the management of azoospermic men. Genet Med 22:1956-1966 (2020) PMID:32741963 [SPGF60_75]
- Riera-Escamilla A et al. Sequencing of a 'mouse azoospermia' gene panel in azoospermic men: identification of RNF212 and STAG3 mutations as novel genetic causes of meiotic arrest. Hum Reprod 34:978-988 (2019) PMID:31125047 [SPGF61_ 62]
- Tu C et al. A homozygous RPL10L missense mutation associated with male factor infertility and severe oligozoospermia. Fertil Steril 113:561-568 (2020) PMID:32111475 [SPGF63]
- Ma Y et al. A novel homozygous FBXO43 mutation associated with male infertility and teratozoospermia in a consanguineous Chinese family. Fertil Steril 111:909-917.e1 (2019) PMID:30878252 [SPGF64]
- Tan C et al. Bi-allelic variants in DNHD1 cause flagellar axoneme defects and asthenoteratozoospermia in humans and mice. Am J Hum Genet 109:157-171 (2022) PMID:34932939 [SPGF65]
- Oud MS et al. Exome sequencing reveals novel causes as well as new candidate genes for human globozoospermia. Hum Reprod 35:240-252 (2020) PMID:31985809 [SPGF66_67_68]
- Celse T et al. Genetic analyses of a large cohort of infertile patients with globozoospermia, DPY19L2 still the main actor, GGN confirmed as a guest player. Hum Genet 140:43-57 (2021) PMID:33108537 [SPGF69]
- Yildirim Y et al. Linked homozygous BMPR1B and PDHA2 variants in a consanguineous family with complex digit malformation and male infertility. Eur J Hum Genet 26:876-885 (2018) PMID:29581481 [SPGF70]
- Li Y et al. A recurrent ZSWIM7 mutation causes male infertility resulting from decreased meiotic recombination. Hum Reprod 36:1436-1445 (2021) PMID:33713115 [SPGF71]
- Ni X et al. A novel homozygous mutation in WDR19 induces disorganization of microtubules in sperm flagella and nonsyndromic asthenoteratospermia. J Assist Reprod Genet 37:1431-1439 (2020) PMID:32323121 [SPGF72]
- Li L et al. Defective piRNA Processing and Azoospermia. N Engl J Med 386:1675-1676 (2022) PMID:35476666 [SPGF73]
- Cong J et al. Homozygous mutations in CCDC34 cause male infertility with oligoasthenoteratozoospermia in humans and mice. J Med Genet 59:710-718 (2022) PMID:34348960 [SPGF76]
- Wyrwoll MJ et al. The piRNA-pathway factor FKBP6 is essential for spermatogenesis but dispensable for control of meiotic LINE-1 expression in humans. Am J Hum Genet 109:1850-1866 (2022) PMID:36150389 [SPGF77]
- Dai J et al. IQCN disruption causes fertilization failure and male infertility due to manchette assembly defect. EMBO Mol Med 14:e16501 (2022) PMID:36321563 [SPGF78]
- Lv M et al. Homozygous mutation in SLO3 leads to severe asthenoteratozoospermia due to acrosome hypoplasia and mitochondrial sheath malformations. Reprod Biol Endocrinol 20:5 (2022) PMID:34980136 [SPGF79]
- Zhang J et al. Loss of DRC1 function leads to multiple morphological abnormalities of the sperm flagella and male infertility in human and mouse. Hum Mol Genet 30:1996-2011 (2021) PMID:34169321 [SPGF80]
- Liu Y et al. Bi-allelic human TEKT3 mutations cause male infertility with oligoasthenoteratozoospermia owing to acrosomal hypoplasia and reduced  progressive motility. Hum Mol Genet 32:1730-1740 (2023) PMID:36708031 [SPGF81]
- Liu C et al. Homozygous variants in AKAP3 induce asthenoteratozoospermia and male infertility. J Med Genet 60:137-143 (2023) PMID:35228300 [SPGF82]
- Wu H et al. DNALI1 deficiency causes male infertility with severe asthenozoospermia in humans and mice by disrupting the assembly of the flagellar inner dynein arms and  fibrous sheath. Cell Death Dis 14:127 (2023) PMID:36792588 [SPGF83]
- Liu S et al. CFAP61 is required for sperm flagellum formation and male fertility in human and mouse. Development 148:dev199805 (2021) PMID:34792097 [SPGF84]
- Chen P et al. Loss of SPACA1 function causes autosomal recessive globozoospermia by damaging the acrosome-acroplaxome complex. Hum Reprod 36:2587-2596 (2021) PMID:34172998 [SPGF85]
- Xin A et al. Disruption in ACTL7A causes acrosomal ultrastructural defects in human and mouse sperm as a novel male factor inducing early embryonic arrest. Sci Adv 6:eaaz4796 (2020) PMID:32923619 [SPGF86]
- Hua R et al. ACROSIN deficiency causes total fertilization failure in humans by preventing the sperm from penetrating the zona pellucida. Hum Reprod 38:1213-1223 (2023) PMID:37004249 [SPGF87]
- Fakhro KA et al. Point-of-care whole-exome sequencing of idiopathic male infertility. Genet Med 20:1365-1373 (2018) PMID:29790874 [SPGF88]
- Sha Y et al. Deficiency in AK9 causes asthenozoospermia and male infertility by destabilising sperm nucleotide homeostasis. EBioMedicine 96:104798 (2023) PMID:37713809 [SPGF89]
- Liu W et al. Biallelic mutations in ARMC12 cause asthenozoospermia and multiple midpiece defects in humans and mice. J Med Genet 60:154-162 (2023) PMID:35534203 [SPGF90]
- Fan Y et al. Mutations in CCIN cause teratozoospermia and male infertility. Sci Bull (Beijing) 67:2112-2123 (2022) PMID:36546111 [SPGF91]
- Hwang JY et al. LRRC23 truncation impairs radial spoke 3 head assembly and sperm motility underlying male infertility. Elife 12:90095 (2023) PMID:38091523 [SPGF92]
- Ma H et al. Novel frameshift mutation in STK33 is associated with asthenozoospermia and multiple morphological abnormalities of the flagella. Hum Mol Genet 30:1977-1984 (2021) PMID:34155512 [SPGF93]
- Muronova J et al. Lack of CCDC146, a ubiquitous centriole and microtubule-associated protein, leads to non-syndromic male infertility in human and mouse. Elife 12:86845 (2024) PMID:38441556 [SPGF94]
- Ma A et al. Loss-of-function mutations in CFAP57 cause multiple morphological abnormalities of the flagella in humans and mice. JCI Insight 8:166869 (2023) PMID:36752199 [SPGF95]
- Yao C et al. Bi-allelic SPATA22 variants cause premature ovarian insufficiency and nonobstructive azoospermia due to meiotic arrest. Clin Genet 101:507-516 (2022) PMID:35285020 [SPGF96]
- Arafah K et al. Defect in the nuclear pore membrane glycoprotein 210-like gene is associated with extreme uncondensed sperm nuclear chromatin and male infertility: a case report. Hum Reprod 36:693-701 (2021) PMID:33332558 [SPGF97]
- Tian S et al. Biallelic mutations in CFAP54 cause male infertility with severe MMAF and NOA. J Med Genet 60:827-834 (2023) PMID:36593121 [SPGF98]
- Wang G et al. Biallelic loss-of-function mutations in SEPTIN4 (C17ORF47), encoding a conserved annulus protein, cause thin midpiece spermatozoa and male infertility in humans. Hum Mutat 43:2079-2090 (2022) PMID:36135717 [SPGF99]
- Li Y et al. Whole-exome sequencing of a cohort of infertile men reveals novel causative genes in teratozoospermia that are chiefly related to sperm head defects. Hum Reprod 37:152-177 (2021) PMID:34791246 [SPGF100]
- Sha Y et al. Pathogenic variants of ATG4D in infertile men with non-obstructive azoospermia identified using whole-exome sequencing. Clin Genet 100:280-291 (2021) PMID:33988247 [SPGF101]
- Shen Q et al. Bi-allelic truncating variants in CFAP206 cause male infertility in human and mouse. Hum Genet 140:1367-1377 (2021) PMID:34255152 [SPGF102]
- Chen J et al. Novel MEI1 compound heterozygous mutation in a sporadic family associated with spermatogenetic failure. Asian J Androl 25:544-546 (2023) PMID:36348580 [SPGF103]
- Yatsenko AN et al. X-linked TEX11 mutations, meiotic arrest, and azoospermia in infertile men. N Engl J Med 372:2097-107 (2015) PMID:25970010 [SPGFX2]
- Liu C et al. Deleterious variants in X-linked CFAP47 induce asthenoteratozoospermia and primary male infertility. Am J Hum Genet 108:309-323 (2021) PMID:33472045 [SPGFX3]
- Hardy JJ et al. Variants in GCNA, X-linked germ-cell genome integrity gene, identified in men with primary spermatogenic failure. Hum Genet 140:1169-1182 (2021) PMID:33963445 [SPGFX4]
- Liu C et al. Deficiency of primate-specific SSX1 induced asthenoteratozoospermia in infertile men and cynomolgus monkey and tree shrew models. Am J Hum Genet 110:516-530 (2023) PMID:36796361 [SPGFX5]
- Liu C et al. Novel Mutations in X-Linked, USP26-Induced Asthenoteratozoospermia and Male Infertility. Cells 10:cells10071594 (2021) PMID:34202084 [SPGFX6]
- Zhang G et al. Deficiency of cancer/testis antigen gene CT55 causes male infertility in humans and mice. Cell Death Differ 30:500-514 (2023) PMID:36481789 [SPGFX7]
- Jin HJ et al. Disruption in CYLC1 leads to acrosome detachment, sperm head deformity, and male in/subfertility in humans and mice. Elife 13:95054 (2024) PMID:38573307 [SPGFX8]
- Riera-Escamilla A et al. Large-scale analyses of the X chromosome in 2,354 infertile men discover recurrently affected genes associated with spermatogenic failure. Am J Hum Genet 109:1458-1471 (2022) PMID:35809576 [SPGFX9]
